Curated chemical-gene interactions, Comparative Toxicogenomics Database
Organism: Bos taurus

The compound affects the metabolism of protein:
- ALB (PMID 11487471)

The compound results in increased expression of protein:
- HMOX1 (PMID 16243536)

Effects on cell and tissue processes:
- the compound inhibits the reaction [nitryl chloride results in increased cellular response to DNA damage stimulus], in Thymus Gland (PMID 12521607)

Compound: Hemin (MeSH D006427)
